Relations of Homo sapiens pristanate in Recon X, through Pathway Commons
The pairs below are inferred automatically from reactions and complexes. Any citations are for those, not for the pair itself.

pristanate is produced from pristanal [PMID 9133646, 9662422, 11306053, 11341778, 11356164, 17510064 and 1 more].
pristanate is used to produce pristanal [PMID 9662422, 11356164].